Outline of the Crosstalk between p53 Family Members and the mTORC1 Pathwayp53 and p63 act upstream of mTORC1 and inhibit mTORC1 activity via multiple transcriptional targets
Metabolic Regulation by p53 Family Members. Celia R. Berkers, et al. Cell Metab. 2013 Nov 5;18(5):617-633. PMC3824073, F2

Outline of the Crosstalk between p53 Family Members and the mTORC1 Pathwayp53 and p63 act upstream of mTORC1 and inhibit mTORC1 activity via multiple transcriptional targets. p53, p63, and p73 can all be modulated by the AMPK/mTORC1 pathway (indicated in red and blue, respectively) and link mTORC1 signalling to multiple downstream effects, including, but not limited to, cell-cycle control (via p53), autophagy (via p73), and differentiation (via p63).

Possible Homo sapiens genes, matched automatically to the figure's text: PLK2, PTEN, IGFBP3, TSC2, TSC1, IGF1, RHEB
